Complex: Piccolo NuA4 histone acetyltransferase complex
Organism: Mus musculus
Complex Portal accession: CPX-747
Also called: Epc1:Ing3:Tip60 complex; Epc1:Ing3:Htatip complex; Enhancer of polycomb homolog 1:Ing3:Kat5 complex; Epc1:Inhibitor of growth protein 3:Kat5 complex; picNuA4 complex

Histone acetyltransferase complex which is involved in transcriptional activation of selected genes, principally by acetylation of nucleosomal histone H4 and H2A. Also acts as the catalytic core of the NuA4 histone acetyltransferase complex.

Gene Ontology: histone acetyltransferase activity (GO:0004402); nucleus (GO:0005634); Piccolo NuA4 histone acetyltransferase complex (GO:0032777); regulation of chromatin organization (GO:1902275)

Components:
1. Epc1 (Enhancer of polycomb homolog 1, UniProt Q8C9X6)
2. Kat5 (Histone acetyltransferase KAT5, UniProt Q8CHK4)
3. Ing3 (Inhibitor of growth protein 3, UniProt Q8VEK6)

EC: 2.3.1.48
Rhea reactions: RHEA:21992
Evidence: biological system reconstruction evidence based on inference from background scientific knowledge used in manual assertion (ECO:0005547)
References: PMID 14966270